Dexamethasone (part 6 of 7)
Rattus norvegicus, Comparative Toxicogenomics Database, MeSH D003907

- Dexamethasone results in increased cell death, in Skull, Osteoblasts, Cells, Cultured (PMID 27387537)
- Dizocilpine Maleate inhibits the reaction [Dexamethasone results in increased cell death], in Cerebellum, Neurons, Cells, Cultured (PMID 16403471)
- Egtazic Acid inhibits the reaction [Dexamethasone results in increased cell death], in Muscle, Skeletal, Cells, Cultured (PMID 12953835)
- ginsenoside Rg3 inhibits the reaction [Dexamethasone results in increased cell death], in Skull, Osteoblasts, Cells, Cultured (PMID 27387537)
- RU 28318 inhibits the reaction [Dexamethasone results in increased cell death], in Cerebellum, Neurons, Cells, Cultured (PMID 16403471)
- Dexamethasone affects cell differentiation, in Skull, Mesenchymal Stem Cells (PMID 20717928)
- [Dexamethasone co-treated with BMP2 protein] results in increased cell differentiation, in Skull, Mesenchymal Stem Cells (PMID 20717928)
- Dexamethasone results in increased cell differentiation, in Skull, Cells, Cultured (PMID 7654470)
- Dexamethasone results in increased cell differentiation, in Pancreas, Cell Line, Tumor (PMID 1917160)
- [INS protein co-treated with 1-Methyl-3-isobutylxanthine co-treated with Dexamethasone] results in increased cell differentiation, in Dental Pulp, Cells, Cultured (PMID 21350315)
- Triiodothyronine affects the reaction [Dexamethasone results in increased cell differentiation], in Skull, Cells, Cultured (PMID 7654470)
- Dexamethasone promotes the reaction [Luteolin results in decreased cell growth], in Hepatocytes, Cells, Cultured (PMID 25612170)
- Dexamethasone inhibits the reaction [Hydrogen Sulfide results in increased cell migration] (PMID 24722316)
- Acetylcysteine inhibits the reaction [Dexamethasone affects cell population proliferation], in Osteoblasts, Cells, Cultured (PMID 24239970)
- Calcitriol inhibits the reaction [Dexamethasone results in increased cell population proliferation], in Bone and Bones, Cells, Cultured (PMID 6689138)
- CDKN1A promotes the reaction [Dexamethasone results in decreased cell population proliferation], in Liver, Hepatocytes, Cell Line, Tumor (PMID 9442036)
- Dexamethasone affects cell population proliferation, in Osteoblasts, Cells, Cultured (PMID 24239970, 6832067)
- Dexamethasone inhibits the reaction [ciprofibrate results in increased cell population proliferation], in Liver, Hepatocytes (PMID 9024675)
- Dexamethasone results in decreased cell population proliferation, in Embryonic Structures, Neural Stem Cells (PMID 16707792)
- Dexamethasone results in decreased cell population proliferation, in Embryonic Structures, Brain, Neural Stem Cells (PMID 16707792)
- Dexamethasone results in decreased cell population proliferation, in Pancreas, Cell Line, Tumor (PMID 1917160)
- Dexamethasone results in decreased cell population proliferation, in Neuroglia, Cell Line, Tumor (PMID 7264675)
- Dexamethasone results in decreased cell population proliferation, in Liver, Hepatocytes, Cell Line, Tumor (PMID 9442036)
- Dexamethasone results in decreased cell population proliferation, in Aorta, Myocytes, Smooth Muscle, Cells, Cultured (PMID 10383846)
- Dexamethasone results in decreased cell population proliferation, in Epithelial Cells, Cells, Cultured (PMID 11792629)
- Dexamethasone results in decreased cell population proliferation, in Myocytes, Smooth Muscle, Cells, Cultured (PMID 3606722)
- Dexamethasone results in decreased cell population proliferation, in Bone and Bones, Cells, Cultured (PMID 6689138)
- Dexamethasone results in decreased cell population proliferation, in Skull, Osteoblasts, Cells, Cultured (PMID 27387537)
- Dexamethasone results in decreased cell population proliferation, in Hippocampus (PMID 29111458)
- Dexamethasone results in decreased cell population proliferation, in Fetus, Kidney (PMID 30359671)
- Dexamethasone results in increased cell population proliferation, in Pancreas, Cell Line, Tumor (PMID 9184091)
- Dexamethasone results in increased cell population proliferation, in Breast, Cell Line, Tumor (PMID 7348582)
- Dexamethasone results in increased cell population proliferation, in Pancreas, Cells (PMID 19158320)
- Dexamethasone results in increased cell population proliferation, in Bone and Bones, Cells, Cultured (PMID 6689138)
- Dexamethasone results in increased cell population proliferation, in Hepatocytes, Cells, Cultured (PMID 39909212)
- ginsenoside Rg3 inhibits the reaction [Dexamethasone results in decreased cell population proliferation], in Skull, Osteoblasts, Cells, Cultured (PMID 27387537)
- Mifepristone inhibits the reaction [Dexamethasone results in decreased cell population proliferation], in Embryonic Structures, Neural Stem Cells (PMID 16707792)
- Progesterone inhibits the reaction [Dexamethasone results in increased cell population proliferation], in Breast, Cell Line, Tumor (PMID 7348582)
- Promegestone inhibits the reaction [Dexamethasone results in increased cell population proliferation], in Breast, Cell Line, Tumor (PMID 7348582)
- Dexamethasone affects cellular calcium ion homeostasis, in Hippocampus, Intracellular Space (PMID 34189720)
- Dexamethasone affects cellular calcium ion homeostasis, in Hippocampus, Cell Line, Transformed (PMID 34189720)
- Dexamethasone affects cellular metabolic process, in Plasma (PMID 39244184)
- [Dexamethasone affects cellular metabolic process] which results in increased metabolism of Sunitinib, in Plasma (PMID 39244184)
- [[Dexamethasone affects cellular metabolic process] which results in increased metabolism of Sunitinib] which results in increased abundance of SU 12662, in Plasma (PMID 39244184)
- Dexamethasone inhibits the reaction [Tobacco Smoke Pollution results in decreased cellular metabolic process], in Lung (PMID 32812458)
- Dexamethasone promotes the reaction [Losartan inhibits the reaction [Tobacco Smoke Pollution results in decreased cellular metabolic process]], in Lung (PMID 32812458)
- Dexamethasone results in decreased cellular metabolic process, in Liver, Mitochondria (PMID 35866224)
- Losartan promotes the reaction [Dexamethasone inhibits the reaction [Tobacco Smoke Pollution results in decreased cellular metabolic process]], in Lung (PMID 32812458)
- Ubiquinone inhibits the reaction [Dexamethasone results in decreased cellular metabolic process], in Liver, Mitochondria (PMID 35866224)
- 4-nitrophenol inhibits the reaction [[[Dexamethasone results in increased hepatocyte differentiation] promotes the reaction [Dexamethasone results in increased susceptibility to 1'-hydroxyestragole]] which results in increased cellular response to DNA damage stimulus], in Hepatocytes, Cell Line (PMID 26739637)
- Acetylcarnitine inhibits the reaction [Dexamethasone results in increased cellular response to DNA damage stimulus], in Brain (PMID 21986892)
- Dexamethasone results in increased cellular response to DNA damage stimulus, in Brain (PMID 21986892)
- [[Dexamethasone results in increased hepatocyte differentiation] promotes the reaction [Dexamethasone results in increased susceptibility to 1'-hydroxyestragole]] which results in increased cellular response to DNA damage stimulus, in Hepatocytes, Cell Line (PMID 26739637)
- Melatonin inhibits the reaction [Dexamethasone results in increased cellular response to DNA damage stimulus], in Brain (PMID 21986892)
- Pentachlorophenol inhibits the reaction [[[Dexamethasone results in increased hepatocyte differentiation] promotes the reaction [Dexamethasone results in increased susceptibility to 1'-hydroxyestragole]] which results in increased cellular response to DNA damage stimulus], in Hepatocytes, Cell Line (PMID 26739637)
- Quercetin inhibits the reaction [[[Dexamethasone results in increased hepatocyte differentiation] promotes the reaction [Dexamethasone results in increased susceptibility to 1'-hydroxyestragole]] which results in increased cellular response to DNA damage stimulus], in Hepatocytes, Cell Line (PMID 26739637)
- Dexamethasone affects chloride ion homeostasis, in Fetus, Hippocampus (PMID 35595036)
- Dexamethasone affects chloride ion homeostasis, in Hippocampus (PMID 35595036)
- [Dexamethasone affects chloride ion homeostasis] which results in increased abundance of Chlorides, in Fetus, Hippocampus (PMID 35595036)
- [Dexamethasone affects chloride ion homeostasis] which results in increased abundance of Chlorides, in Hippocampus (PMID 35595036)
- Dexamethasone affects cholesterol biosynthetic process, in Fetus, Liver (PMID 32234517)
- [Dexamethasone affects cholesterol biosynthetic process] which results in decreased abundance of Cholesterol, in Fetus, Liver (PMID 32234517)
- [Dexamethasone affects cholesterol biosynthetic process] which results in decreased expression of APOB mRNA, in Fetus, Liver (PMID 32234517)
- [Dexamethasone affects cholesterol biosynthetic process] which results in decreased expression of APOB protein, in Fetus, Liver (PMID 32234517)
- [Dexamethasone affects cholesterol biosynthetic process] which results in decreased expression of HMGCR mRNA, in Fetus, Liver (PMID 32234517)
- [Dexamethasone affects cholesterol biosynthetic process] which results in decreased expression of HMGCR protein, in Fetus, Liver (PMID 32234517)
- [Dexamethasone affects cholesterol biosynthetic process] which results in decreased expression of LDLR mRNA, in Fetus, Liver (PMID 32234517)
- [Dexamethasone affects cholesterol biosynthetic process] which results in decreased expression of LDLR protein, in Fetus, Liver (PMID 32234517)
- [Dexamethasone affects cholesterol biosynthetic process] which results in decreased expression of SCARB1 mRNA, in Fetus, Liver (PMID 32234517)
- [Dexamethasone affects cholesterol biosynthetic process] which results in decreased expression of SCARB1 protein, in Fetus, Liver (PMID 32234517)
- Dexamethasone affects cholesterol metabolic process, in Serum (PMID 32234517)
- Dexamethasone affects cholesterol metabolic process, in Fetus, Serum (PMID 32234517)
- Dexamethasone affects cholesterol metabolic process, in Liver (PMID 32234517)
- Dexamethasone affects cholesterol metabolic process, in Mesenchymal Stem Cells, Cells, Cultured (PMID 32234517)
- [Dexamethasone affects cholesterol metabolic process] which affects the expression of APOB mRNA, in Liver (PMID 32234517)
- [Dexamethasone affects cholesterol metabolic process] which affects the expression of APOB protein, in Liver (PMID 32234517)
- [Dexamethasone affects cholesterol metabolic process] which affects the expression of SCARB1 mRNA, in Liver (PMID 32234517)
- [Dexamethasone affects cholesterol metabolic process] which affects the expression of SCARB1 protein, in Liver (PMID 32234517)
- [Dexamethasone affects cholesterol metabolic process] which results in decreased abundance of Cholesterol, in Fetus, Serum (PMID 32234517)
- [Dexamethasone affects cholesterol metabolic process] which results in decreased expression of HMGCR mRNA, in Liver (PMID 32234517)
- [Dexamethasone affects cholesterol metabolic process] which results in decreased expression of HMGCR protein, in Liver (PMID 32234517)
- [Dexamethasone affects cholesterol metabolic process] which results in decreased expression of LDLR mRNA, in Liver (PMID 32234517)
- [Dexamethasone affects cholesterol metabolic process] which results in decreased expression of LDLR protein, in Liver (PMID 32234517)
- [Dexamethasone affects cholesterol metabolic process] which results in increased abundance of Cholesterol, in Serum (PMID 32234517)
- [Dexamethasone affects cholesterol metabolic process] which results in increased abundance of Cholesterol, in Liver (PMID 32234517)
- [Dexamethasone affects cholesterol metabolic process] which results in increased secretion of Cholesterol, in Mesenchymal Stem Cells, Cells, Cultured (PMID 32234517)
- [beta-glycerophosphoric acid co-treated with Ascorbic Acid co-treated with Dexamethasone] affects collagen biosynthetic process, in Fetus, Skull, Cells, Cultured (PMID 27028516)
- Hydrogen Peroxide affects the reaction [[beta-glycerophosphoric acid co-treated with Ascorbic Acid co-treated with Dexamethasone] affects collagen biosynthetic process], in Fetus, Skull, Cells, Cultured (PMID 27028516)
- Quercetin affects the reaction [Hydrogen Peroxide affects the reaction [[beta-glycerophosphoric acid co-treated with Ascorbic Acid co-treated with Dexamethasone] affects collagen biosynthetic process]], in Fetus, Skull, Cells, Cultured (PMID 27028516)
- Dexamethasone affects corticosteroid hormone secretion, in Serum (PMID 32445661)
- Dexamethasone affects corticosteroid hormone secretion, in Fetus, Serum (PMID 32445661)
- [Dexamethasone affects corticosteroid hormone secretion] which results in decreased abundance of Corticosterone, in Serum (PMID 32445661)
- [Dexamethasone affects corticosteroid hormone secretion] which results in decreased abundance of Corticosterone, in Fetus, Serum (PMID 32445661)
- Dexamethasone inhibits the reaction [lipopolysaccharide, Escherichia coli O111 B4 results in increased creatine kinase activity], in Serum (PMID 26089034)
- Dexamethasone affects dendrite arborization, in Dentate Gyrus, Dendrites (PMID 33619658)
- Dexamethasone affects dendrite arborization, in CA3 Region, Hippocampal, Dendrites (PMID 33619658)
- [Dexamethasone affects dendrite arborization] which results in decreased dendritic branch, in Dentate Gyrus, Dendrites (PMID 33619658)
- [Dexamethasone affects dendrite arborization] which results in decreased dendritic branch, in CA3 Region, Hippocampal, Dendrites (PMID 33619658)
- [Dexamethasone results in decreased histone H3-K14 acetylation] which results in increased epigenetic regulation of gene expression, in Adrenal Glands (PMID 35246761)
- [[Dexamethasone results in decreased histone H3-K14 acetylation] which results in increased epigenetic regulation of gene expression] which results in decreased expression of NR5A1 mRNA, in Adrenal Glands (PMID 35246761)
- [[Dexamethasone results in decreased histone H3-K14 acetylation] which results in increased epigenetic regulation of gene expression] which results in decreased expression of STAR mRNA, in Adrenal Glands (PMID 35246761)
- [Dexamethasone results in decreased histone H3-K27 acetylation] which results in increased epigenetic regulation of gene expression, in Adrenal Glands (PMID 35246761)
- [Dexamethasone results in decreased histone H3-K27 acetylation] which results in increased epigenetic regulation of gene expression, in Leukocytes, Mononuclear (PMID 35246761)
- [[Dexamethasone results in decreased histone H3-K27 acetylation] which results in increased epigenetic regulation of gene expression] which results in decreased expression of NR5A1 mRNA, in Adrenal Glands (PMID 35246761)
- [[Dexamethasone results in decreased histone H3-K27 acetylation] which results in increased epigenetic regulation of gene expression] which results in decreased expression of NR5A1 mRNA, in Leukocytes, Mononuclear (PMID 35246761)
- [Dexamethasone results in decreased histone H3-K9 acetylation] which results in increased epigenetic regulation of gene expression, in Adrenal Glands (PMID 35246761)
- [[Dexamethasone results in decreased histone H3-K9 acetylation] which results in increased epigenetic regulation of gene expression] which results in decreased expression of STAR mRNA, in Adrenal Glands (PMID 35246761)
- Dexamethasone results in increased erythromycin metabolic process, in Lymphocytes (PMID 16844145)
- Dexamethasone results in increased erythromycin metabolic process, in Liver (PMID 16673044, 16844145)
- Dexamethasone results in increased erythromycin metabolic process, in Brain (PMID 16673044)
- [Dexamethasone results in increased erythromycin metabolic process] which results in decreased methylation of Erythromycin, in Lymphocytes (PMID 16844145)
- [Dexamethasone results in increased erythromycin metabolic process] which results in decreased methylation of Erythromycin, in Liver (PMID 16673044, 16844145)
- [Dexamethasone results in increased erythromycin metabolic process] which results in decreased methylation of Erythromycin, in Brain (PMID 16673044)
- Ketoconazole inhibits the reaction [Dexamethasone results in increased erythromycin metabolic process], in Lymphocytes (PMID 16844145)
- Ketoconazole inhibits the reaction [[Dexamethasone results in increased erythromycin metabolic process] which results in decreased methylation of Erythromycin], in Lymphocytes (PMID 16844145)
- Proadifen inhibits the reaction [Dexamethasone results in increased erythromycin metabolic process], in Lymphocytes (PMID 16844145)
- Proadifen inhibits the reaction [[Dexamethasone results in increased erythromycin metabolic process] which results in decreased methylation of Erythromycin], in Lymphocytes (PMID 16844145)
- Dexamethasone results in decreased exploration behavior (PMID 33619658)
- Atorvastatin inhibits the reaction [Dexamethasone results in increased fat cell differentiation], in Bone and Bones, Mesenchymal Stem Cells, Cells, Cultured (PMID 38971901)
- [Dexamethasone co-treated with Ascorbic Acid co-treated with Indomethacin] results in increased fat cell differentiation, in Molar, Dental Pulp, Stem Cells, Cells, Cultured, Adipocytes (PMID 28758259)
- Dexamethasone results in increased fat cell differentiation, in Mesenchymal Stem Cells, Cell Line, Transformed (PMID 19064586)
- Dexamethasone results in increased fat cell differentiation, in Bone and Bones, Mesenchymal Stem Cells, Cells, Cultured (PMID 38971901)
- [Dexamethasone results in increased fat cell differentiation] which results in increased lipid droplet formation, in Mesenchymal Stem Cells, Cell Line, Transformed (PMID 19064586)
- Atorvastatin inhibits the reaction [Dexamethasone results in increased fat cell proliferation], in Femur Head, Bone Marrow (PMID 38971901)
- Dexamethasone results in increased fat cell proliferation, in Femur Head, Bone Marrow (PMID 38971901)
- Dexamethasone results in decreased flagellated sperm motility, in Spermatozoa (PMID 36790081)
- Dexamethasone results in increased GABAergic neuron differentiation, in Paraventricular Hypothalamic Nucleus, Neurons (PMID 32445661)
- Dexamethasone results in increased GABAergic neuron differentiation, in Fetus, Paraventricular Hypothalamic Nucleus, Neurons (PMID 32445661)
- Dexamethasone results in increased GABAergic neuron differentiation, in Hypothalamus, Neurons, Cells, Cultured (PMID 32445661)
- Mifepristone inhibits the reaction [Dexamethasone results in increased GABAergic neuron differentiation], in Hypothalamus, Neurons, Cells, Cultured (PMID 32445661)
- Dexamethasone affects gamma-aminobutyric acid metabolic process, in Hypothalamus (PMID 32445661)
- Dexamethasone affects gamma-aminobutyric acid metabolic process, in Hippocampus (PMID 35595036)
- Dexamethasone affects gamma-aminobutyric acid metabolic process, in Fetus, Hippocampus (PMID 35595036)
- [Dexamethasone affects gamma-aminobutyric acid metabolic process] which results in increased abundance of gamma-Aminobutyric Acid, in Hypothalamus (PMID 32445661)
- [Dexamethasone affects gamma-aminobutyric acid metabolic process] which results in increased abundance of gamma-Aminobutyric Acid, in Hippocampus (PMID 35595036)
- [Dexamethasone affects gamma-aminobutyric acid metabolic process] which results in increased abundance of gamma-Aminobutyric Acid, in Fetus, Hippocampus (PMID 35595036)
- Dexamethasone results in decreased glial cell fate commitment, in Neural Stem Cells, Cells, Cultured (PMID 29524569)
- [Dexamethasone co-treated with Cyclic AMP] results in increased gluconeogenesis, in Hepatocytes, Cells, Cultured (PMID 22676303)
- Dexamethasone results in increased gluconeogenesis, in Hepatocytes, Cells, Cultured (PMID 3827816, 3876337)
- Fatty Acids analog inhibits the reaction [[Dexamethasone co-treated with Cyclic AMP] results in increased gluconeogenesis], in Hepatocytes, Cells, Cultured (PMID 22676303)
- Dexamethasone results in decreased glucose homeostasis, in Serum (PMID 32791177)
- [Dexamethasone results in decreased glucose homeostasis] which results in increased abundance of Blood Glucose, in Serum (PMID 32791177)
- Dexamethasone affects glutamate metabolic process, in Hippocampus (PMID 32494933)
- Dexamethasone affects glutamate metabolic process, in Fetus, Hippocampus (PMID 32494933)
- Dexamethasone affects glutamate metabolic process, in Hypothalamus (PMID 32445661)
- Dexamethasone affects glutamate metabolic process, in CA1 Region, Hippocampal (PMID 34189720)
- [Dexamethasone affects glutamate metabolic process] which results in decreased abundance of Glutamic Acid, in Hypothalamus (PMID 32445661)
- [Dexamethasone affects glutamate metabolic process] which results in increased abundance of Glutamic Acid, in Hippocampus (PMID 32494933)
- [Dexamethasone affects glutamate metabolic process] which results in increased abundance of Glutamic Acid, in Fetus, Hippocampus (PMID 32494933)
- [Dexamethasone affects glutamate metabolic process] which results in increased abundance of Glutamic Acid, in CA1 Region, Hippocampal (PMID 34189720)
- [Lithium Chloride co-treated with Pilocarpine] affects the reaction [[Dexamethasone affects glutamate metabolic process] which results in increased abundance of Glutamic Acid], in Hippocampus (PMID 32494933)
- Dexamethasone results in decreased glutamatergic neuron differentiation, in Paraventricular Hypothalamic Nucleus, Neurons (PMID 32445661)
- Dexamethasone results in decreased glutamatergic neuron differentiation, in Fetus, Paraventricular Hypothalamic Nucleus, Neurons (PMID 32445661)
- Dexamethasone results in decreased glutamatergic neuron differentiation, in Hypothalamus, Neurons, Cells, Cultured (PMID 32445661)
- Mifepristone inhibits the reaction [Dexamethasone results in decreased glutamatergic neuron differentiation], in Hypothalamus, Neurons, Cells, Cultured (PMID 32445661)
- Dexamethasone inhibits the reaction [Lipopolysaccharides results in decreased glutathione biosynthetic process], in Lung (PMID 26360969)
- caffeic acid phenethyl ester inhibits the reaction [Dexamethasone affects glutathione metabolic process], in Femur (PMID 28363435)
- caffeic acid phenethyl ester inhibits the reaction [[Dexamethasone affects glutathione metabolic process] which results in decreased abundance of Glutathione], in Femur (PMID 28363435)
- Dexamethasone affects glutathione metabolic process, in Femur (PMID 28363435)
- Dexamethasone affects glutathione metabolic process, in Liver (PMID 35866224)
- [Dexamethasone affects glutathione metabolic process] which results in decreased abundance of Glutathione, in Femur (PMID 28363435)
- [Dexamethasone affects glutathione metabolic process] which results in decreased abundance of Glutathione, in Liver (PMID 35866224)
- Dexamethasone inhibits the reaction [[lipopolysaccharide, Escherichia coli O111 B4 affects glutathione metabolic process] which results in decreased abundance of Glutathione], in Heart (PMID 26089034)
- Dexamethasone inhibits the reaction [[Oleic Acid affects glutathione metabolic process] which results in decreased abundance of Glutathione], in Lung (PMID 37696682)
- Ubiquinone inhibits the reaction [[Dexamethasone affects glutathione metabolic process] which results in decreased abundance of Glutathione], in Liver (PMID 35866224)
- Dexamethasone results in decreased glutathione peroxidase activity, in Liver (PMID 35866224)
- Ubiquinone inhibits the reaction [Dexamethasone results in decreased glutathione peroxidase activity], in Liver (PMID 35866224)
- Dexamethasone results in increased glutathione transferase activity, in Microsomes, Liver (PMID 19788401)
- sanguinarine inhibits the reaction [Dexamethasone results in increased glutathione transferase activity], in Microsomes, Liver (PMID 19788401)
- Dexamethasone inhibits the reaction [Epinephrine results in increased glycogen catabolic process], in Muscle, Skeletal (PMID 1566830)
- Dexamethasone results in decreased glycogen catabolic process, in Hepatocytes, Cells, Cultured (PMID 6142694)
- [Glucagon co-treated with Dexamethasone] results in increased glycogen catabolic process, in Liver (PMID 61140)
- Dexamethasone results in increased hepatocyte differentiation, in Hepatocytes, Cell Line (PMID 26739637)
- Dexamethasone results in increased hepatocyte differentiation, in Pancreas, Cell Line, Tumor (PMID 20501703, 28552552)
- Dexamethasone results in increased hepatocyte differentiation, in Pancreas, Cell Line (PMID 36603777)
- [Dexamethasone results in increased hepatocyte differentiation] promotes the reaction [Dexamethasone results in increased susceptibility to 1'-hydroxyestragole], in Hepatocytes, Cell Line (PMID 26739637)
- [Dexamethasone results in increased hepatocyte differentiation] which affects the susceptibility to M8OI compound, in Hepatocytes, Cell Line (PMID 36603777)
- [Dexamethasone results in increased hepatocyte differentiation] which results in increased expression of CYP2E1 protein, in Hepatocytes, Cell Line (PMID 36603777)
- [Dexamethasone results in increased hepatocyte differentiation] which results in increased sulfation of Dehydroepiandrosterone, in Hepatocytes, Cell Line (PMID 26739637)
- [Dexamethasone results in increased hepatocyte differentiation] which results in increased sulfation of Pregnenolone, in Hepatocytes, Cell Line (PMID 26739637)
- Dexamethasone inhibits the reaction [Calcimycin results in increased histamine secretion mediated by immunoglobulin], in Basophils, Tumor Cells, Cultured (PMID 2434566)
- Dexamethasone results in decreased histone H3-K14 acetylation, in Adrenal Glands (PMID 35246761)
- Dexamethasone results in decreased histone H3-K27 acetylation, in Fetus, Kidney (PMID 30359671)
- Dexamethasone results in decreased histone H3-K27 acetylation, in Leukocytes, Mononuclear (PMID 35246761)
- Dexamethasone results in decreased histone H3-K27 acetylation, in Adrenal Glands (PMID 35246761)
- Dexamethasone results in decreased histone H3-K9 acetylation, in Fetus, Kidney (PMID 30359671)
- Dexamethasone results in decreased histone H3-K9 acetylation, in Kidney (PMID 30359671)
- Dexamethasone results in decreased histone H3-K9 acetylation, in Fetus, Kidney, Mesenchymal Stem Cells, Cells, Cultured (PMID 30359671)
- Dexamethasone results in decreased histone H3-K9 acetylation, in Adrenal Glands (PMID 35246761)
- [Dexamethasone results in decreased histone H3-K9 acetylation] which results in decreased expression of AGTR2 mRNA, in Fetus, Kidney (PMID 30359671)
- [Dexamethasone results in decreased histone H3-K9 acetylation] which results in decreased expression of AGTR2 protein, in Kidney (PMID 30359671)
- Dexamethasone results in increased histone H3-K9 acetylation, in Hippocampus (PMID 33619658)
- Mifepristone inhibits the reaction [Dexamethasone results in decreased histone H3-K9 acetylation], in Fetus, Kidney, Mesenchymal Stem Cells, Cells, Cultured (PMID 30359671)
- Resveratrol inhibits the reaction [Dexamethasone results in increased histone H3-K9 acetylation], in Hippocampus (PMID 33619658)
- Dexamethasone inhibits the reaction [lipopolysaccharide, Escherichia coli O111 B4 results in increased inflammatory response], in Heart (PMID 26089034)
- Dexamethasone results in decreased initiation of primordial ovarian follicle growth, in Ovarian Follicle (PMID 34537908)
- Dexamethasone inhibits the reaction [lipopolysaccharide, Escherichia coli O111 B4 results in increased lactate dehydrogenase activity], in Serum (PMID 26089034)
- Dexamethasone results in increased L-aspartate:2-oxoglutarate aminotransferase activity, in Serum (PMID 35866224)
- Ubiquinone inhibits the reaction [Dexamethasone results in increased L-aspartate:2-oxoglutarate aminotransferase activity], in Serum (PMID 35866224)
- Dexamethasone results in decreased leukocyte degranulation, in Mast Cells, Cell Line (PMID 7730645)
- Dexamethasone inhibits the reaction [sephadex results in increased leukocyte migration involved in inflammatory response], in Lung (PMID 25878373)
- Dexamethasone inhibits the reaction [Sulfur Dioxide results in increased leukocyte migration involved in inflammatory response], in Lung, Bronchi (PMID 27565714)
- Dexamethasone inhibits the reaction [Sulfur Dioxide results in increased leukocyte migration involved in inflammatory response], in Lung, Pulmonary Alveoli (PMID 27565714)
- Dexamethasone inhibits the reaction [Tobacco Smoke Pollution results in increased leukocyte migration involved in inflammatory response], in Lung (PMID 32812458)
- [Losartan co-treated with Dexamethasone] inhibits the reaction [Tobacco Smoke Pollution results in increased leukocyte migration involved in inflammatory response], in Lung (PMID 32812458)
- Dexamethasone inhibits the reaction [Carrageenan results in increased leukocyte tethering or rolling], in Mesentery, Blood Vessels (PMID 28559105)
- Dexamethasone affects Leydig cell differentiation, in Testis (PMID 29902490)
- Dexamethasone results in decreased lipid biosynthetic process, in Adipose Tissue, Brown, Adipocytes, Brown (PMID 3041967)
- adenosine-3',5'-cyclic phosphorothioate inhibits the reaction [[Dexamethasone co-treated with GH1 protein] results in increased lipid catabolic process], in Epididymis, Adipose Tissue (PMID 10067847)
- [Dexamethasone co-treated with GH1 protein] results in increased lipid catabolic process, in Epididymis, Adipose Tissue (PMID 10067847)
- [Dexamethasone co-treated with GH1 protein] results in increased lipid catabolic process, in Epididymis, Adipocytes, Cells, Cultured (PMID 10067847)
- Dexamethasone inhibits the reaction [Catecholamines results in increased lipid catabolic process], in Epididymis, Adipose Tissue (PMID 16835395)
- Dexamethasone promotes the reaction [8-Bromo Cyclic Adenosine Monophosphate results in increased lipid catabolic process], in Adipocytes (PMID 18328801)
